Organism: Gallus gallus

Steps (the source gives no order):

Reaction 1: Phosphorylation of RPA2 by CDC2 kinase
Equation: RCF4 (RCJMB04_37a17) + ATP -> phospho-RCF4 (RCJMB04_37a17) + ADP
Compartment: nucleoplasm
Enzyme or catalyst: CDK1, protein serine/threonine kinase activity (EC 2.7.11.-)
Replication protein A (RPA) is a heterotrimeric single stranded DNA (ssDNA)-binding protein with essential functions in DNA replication, DNA repair and DNA recombination. RPA binds with rapid kinetics and high-affinity to ssDNA with 5’ to 3’ molecular polarity. The DNA-binding domains (DBDs) A and B on the RPA1 subunit comprise the high-affinity ssDNA activity, which is also responsible for DNA unwinding. Phosphorylation of the RPA2 subunit by chicken cdc2 kinase facilitated DNA unwinding, suggesting that this post-translational modification might be important for modulating this RPA activity. RPA coated ssDNA has also been implicated as one of the triggers for intra-S phase checkpoint activation. Phosphorylation of RPA occurs in cells with damaged DNA or stalled replication forks. The human RPA1 and/or RPA2 subunits can be phosphorylated by purified checkpoint kinases ATR and ATM, the related DNA-PK, and Chk1. RPA2 is also a substrate for cyclin B-Cdc2 and cyclin A-Cdk1. Chk1 phosphorylated RPA1 shows reduced ssDNA binding activity, and binding of RPA to ssDNA blocks Chk1 phosphorylation. Further, ssDNA stimulates RPA2 phosphorylation by ATR that leads to a disassembly of the RPA heterotrimer. Phosphorylation of RPA by cyclin-Cdk has been shown to be essential for proper DNA repair in interphase cells.
Evidence (PubMed): 8396234, 17928296, 16412704, 10336450
Follows, from another pathway: Binding of RPA heterotrimer to 3' double stranded DNA break

Reaction 2: Association of RAD51 with BRCA1
Equation: BRCA1 + RAD51 (RAD51A) -> RAD51-BRCA1 complex
Compartment: nucleoplasm
Activators (+): UBE2N (Unknown)
Defects in Brca1 confer susceptibility to breast cancer and genomic instability indicative of aberrant repair of DNA breaks. Brca1 has been implicated in the homologous recombination pathway via effects on the assembly of the Rad51 recombinase. Over-expression of the cognate Rad51 in a DT40 BRCA1Delta/Delta mutant (exon 11 in the BRCA1 gene was disrupted producing a C-terminally truncated protein from both alleles) rescues defects in proliferation, DNA damage survival, and homologous recombination (HR). Although BRCA1 phosphorylation at multiple sites by ATM has been evaluated in humans, it is not yet established with the chicken protein. The ubiquitin (Ub)-conjugating enzyme, Ubc13 is required for the recruitment and activation of the E3 Ub ligase, function of BRCA1 and the subsequent formation of the Rad51 nucleoprotein filament at DSBs. Furthermore, generation of ssDNA/RPA complexes at DSBs is severely attenuated in the absence of vertebrate Ubc13 indicating its critical role in the initiation of HR at the level of DSB processing.
Where:
  RAD51-BRCA1 complex = complex of BRCA1, RAD51 (RAD51A)
Evidence (PubMed): 17942895, 11376695, 17349954, 18036997
Follows, from another pathway: Phosphorylation of BRCA1

Reaction 3: Association of RAD51 with BRCA2
Equation: BRCA2 + RAD51 (RAD51A) -> RAD51-BRCA2 complex
Compartment: nucleoplasm
Rad51, a eukaryotic ortholog of bacterial RecA, is essential for homologous recombination. In vitro, Rad51 coats DNA substrates to form a helical nucleoprotein filament, which invades and pairs with a homologous region in duplex DNA to initiate the strand exchange reactions that underlie recombination. One critical mechanism for Rad51 control appears to involve its interaction with the breast cancer susceptibility protein, BRCA2, whose inactivation predisposes to breast, ovarian, and other cancers. BRCA2 directly binds to Rad51 with the interaction domains found to be highly conserved between species. There is evidence that Rad51 and BRCA2 cooperate in DNA recombination reactions essential for genetic stability during the S phase of cell cycle. BRCA2 colocalizes with Rad51 at intranuclear sites that also contain the replication protein PCNA, indicative of a role in the events that process DNA lesions that originate during DNA replication. Nucleoplasmic immobilization of RAD51 is attributed to its interaction with BRCA2. Upon replication stress, this BRCA2-RAD51 fraction becomes recruited selectively to the DNA-damage sites and gets phosphorylated by damage induced protein kinases. Thus BRCA2 plays a dual role in regulating Rad51 mobilization‚ and in controlling Rad51 function during recombination reactions triggered by arrested DNA replication.
Where:
  RAD51-BRCA2 complex = complex of BRCA2, RAD51 (RAD51A)
Evidence (PubMed): 15657438, 11376695, 10938124, 14580352

Members (6): BRCA1, BRCA2, CDK1, RAD51A, RCJMB04_37a17, Unknown

Pathway: Homologous DNA pairing and strand exchange
Reactome R-GGA-265976; GO: double-strand break repair via homologous recombination (GO:0000724)

Part of: Homologous recombination repair of replication-independent double-strand breaks

Genetic recombination and the repair of double strand DNA breaks in Saccharomyces cerevisiae require Rad51, a homologue of the Escherichia coli RecA protein. In vitro, Rad51 binds DNA to form an extended nucleoprotein filament and catalyzes the ATP-dependent exchange of DNA between molecules with homologous sequences. Vertebrate Rad51 is essential for cell proliferation. The core reactions of homologous pairing, strand-transfer, exchange and annealing require RAD51 and its paralogs. These paralogs show high degree of divergence from RAD51 as well as from each other although the individual paralogs are well conserved between human and chicken cells. It has been suggested that Rad51 and Rad52 act cooperatively. In chicken RAD52 (-/-) cells, intrachromosomal recombination as measured by immunoglobulin gene conversion, and radiation-induced Rad51 nuclear focus formation (which is a putative intermediate step during recombinational repair), are unaffected. However, RAD52 has a clear role in genetic recombination because the frequency of targeted integration is reduced in RAD52 (-/-) cells. Although RAD52 can partially substitute for XRCC3 (one of the RAD51 paralogs), the rad52 xrcc3 double-mutant cells are non viable and exhibit extensive chromosomal breaks, indicating an overlapping (but non-reciprocal) role for RAD52 and XRCC3 in repairing DNA double-strand breaks. RAD54 interacts with RAD51 and plays an important role in DNA strand opening activities that occurs during strand invasion. RAD18 is also involved in the actual homologous recombination reaction along with its role in post-replication repair.
Evidence (PubMed): 9774659, 16923963, 11574483